ZNF345: innate immunity interactions
Curated in InnateDB. Organism: Homo sapiens.

EGR1 interacts with ZNF345 (physical association; ZNF345 dna). chromatin immunoprecipitation assay, prostate cancer cell line, PMID 19032775